Regulator: CTDSP2
Type: protein
Organism: Homo sapiens
Identifier: O14595
Protein name: Carboxy-terminal domain RNA polymerase II polypeptide A small phosphatase 2

Targets:
1. CTDSP2 up-regulates the activity of SMAD3 by dephosphorylation at Ser204, Ser208, Ser213. PMID 17035229
2. CTDSP2 down-regulates the activity of SMAD1 by dephosphorylation at Ser214, Ser206, Ser195, Ser187. PMID 17085434
3. CTDSP2 down-regulates SMAD1 by dephosphorylation. PMID 16882717
4. CTDSP2 down-regulates the activity of SMAD2 by dephosphorylation at Ser250, Ser245, Thr220, Ser255. PMID 17035229